One subsystem of iEC1349_Crooks, a genome-scale metabolic model of Escherichia coli ATCC 8739: 8 reactions and 10 genes.
The model file names no subsystems; reactions are grouped by the subsystem or pathway that their identifiers have in BiGG, VMH, KEGG or MetaCyc, so a group may be only a fragment of its pathway.

1. Isocitrate lyase, EC 4.1.3.1
   Isocitrate → Glyoxylate + Succinate  (cytosol)
   Genes: ECOLC_RS21580

2. Malate synthase, EC 2.3.3.9
   Acetyl-CoA + Glyoxylate + H2O → CoA + H+ + L-Malate  (cytosol)
   Genes: ECOLC_RS21585 or ECOLC_RS03850

3. Malic enzyme (NAD), EC 1.1.1.38, 1.1.1.39
   L-Malate + NAD+ → CO2 + NADH + Pyruvate  (cytosol)
   Genes: ECOLC_RS11665

4. Malic enzyme (NADP), EC 1.1.1.40
   L-Malate + NADP+ → CO2 + NADPH + Pyruvate  (cytosol)
   Genes: ECOLC_RS06525

5. Inorganic diphosphatase, EC 3.6.1.1
   H2O + Diphosphate → H+ + 2 Phosphate  (cytosol)
   Genes: ECOLC_RS05165 or ECOLC_RS20350 or ECOLC_RS06315

6. Inorganic triphosphatase, EC 3.6.1.25
   H2O + Inorganic triphosphate → H+ + Phosphate + Diphosphate  (cytosol)
   Genes: ECOLC_RS06315 or ECOLC_RS05165

7. Phosphoenolpyruvate carboxylase, EC 4.1.1.31
   CO2 + H2O + Phosphoenolpyruvate → H+ + Oxaloacetate + Phosphate  (cytosol)
   Genes: ECOLC_RS21870

8. Phosphoenolpyruvate carboxykinase, EC 4.1.1.49
   ATP + Oxaloacetate → ADP + CO2 + Phosphoenolpyruvate  (cytosol)
   Genes: ECOLC_RS01650

Genes: ECOLC_RS21580, ECOLC_RS21585, ECOLC_RS03850, ECOLC_RS05165, ECOLC_RS20350, ECOLC_RS06315, ECOLC_RS21870, ECOLC_RS01650, ECOLC_RS11665, ECOLC_RS06525

Subsystem: Anaplerotic Reactions